MNXR144762: NADH:phylloquinone oxidoreductase

Reaction: AH2 + phylloquinone = phylloquinol + A
Not balanced or not checked.
EC numbers: 1.6.5.2 (NAD(P)H dehydrogenase (quinone))

The same reaction in each source database:
- ModelSEED rxn11994 (NADH:phylloquinone oxidoreductase; DT-diaphorase; NAD(P)H dehydrogenase; NAD(P)H dehydrogenase (quinone); NAD(P)H menadione reductase; NAD(P)H-quinone dehydrogenase; NAD(P)H-quinone oxidoreductase; NAD(P)H2 dehydrogenase (quinone); NAD(P)H: (quinone-acceptor)oxidoreductase; NAD(P)H: menadione oxidoreductase; NAD(P)H:(quinone-acceptor) oxidoreductase; NAD(P)H:quinone oxidoreductase; NADH-menadione reductase; NQO1; QR1; R03816; dehydrogenase, reduced nicotinamide adenine dinucleotide (phosphate, quinone); diaphorase; flavoprotein NAD(P)H-quinone reductase; menadione oxidoreductase; menadione reductase; naphthoquinone reductase; p-benzoquinone reductase; phylloquinone reductase; quinone reductase; reduced NAD(P)H dehydrogenase; reduced nicotinamide-adenine dinucleotide (phosphate) dehydrogenase; viologen accepting pyridine nucleotide oxidoreductase; vitamin K reductase; vitamin-K reductase): Vitamin K1 + AH2 = A + Phytonadiol
